EC 4.1.1.2: oxalate decarboxylase

Reaction catalysed:
- oxalate + H(+) = formate + CO2
Other names: oxalate carboxy-lyase
Class: Lyases (EC 4.-.-.-) > Carbon-carbon lyases (EC 4.1.-.-) > Carboxy-lyases (EC 4.1.1.-)
Rhea reactions: oxalate + H(+) = formate + CO2 (RHEA:16509)
Cofactors recorded on its proteins: Mn(2+) (4)

Swiss-Prot proteins (4 in 2 organisms):
- Bacillus subtilis (strain 168): oxdC (O34714), oxdD (O34767)
- Trichophyton mentagrophytes (strain ATCC MYA-4681 / CBS 112371) (Arthroderma benhamiae): ARB_02208 (D4B179), ARB_04859 (D4AKL6)
